Candidate Homo sapiens genes, from OCR of the figure and alias matching: SMAD7, SMAD3, SMAD4

Caption: The TGF-β signaling pathway is regulated at multiple points by ubiquitin-mediated targeting and proteasomal degradation. Receptors, adaptor proteins, Smads, co-activator/co-repressor and DNA binding co-factors are targeted by E3 ubiquitin ligases for ubiquitination and degredation by the proteasome. These protein degredation pathways impart precise and specific control over the cellular response to TGF-β signaling.
Paper: Transforming growth factor-β signaling and ubiquitinators in cancer. Eric Glasgow, et al. Endocr Relat Cancer. ;15(1):10.1677/ERC-07-0168. PMC3821554, Figure 1
Pathway figure: The TGFB signaling pathway is regulated at multiple points by ubiquitin-mediated targeting and proteasomal degradation
